Molecule-mediated signal pathways in the propagation of liver cancer during liver regeneration
Effect of liver regeneration on malignant hepatic tumors. Ji-Hua Shi, et al. World J Gastroenterol. 2014 Nov 21;20(43):16167-16177. PMC4239504, Figure 2

Molecule-mediated signal pathways in the propagation of liver cancer during liver regeneration. NF-κB and JAK/STAT3 pathways, Phosphatidylinositol-3 kinase (PI3K)/AKT pathway, Ras/Raf/Mek/Erk pathway, TGF-β/SMAD pathway, WNT/β-catenin pathway and activation of nuclear transcription are implicated in this process. EGFR: Epidermal growth factor/transforming growth factor α receptor; FGFR: Fibroblast growth factor receptor; HGFR: Hepatocyte growth factor receptor; PDGFR: Platelet-derived growth factor receptor; TGFβ: Transforming growth factor beta receptor; VEGFR: Vascular endothelial growth factor receptor.

Text mining of the figure suggests these Homo sapiens genes: SMAD2, SMAD3, SMAD5, SMAD1, MTOR, SMAD4
